# Lansoprazole, amoxicillin hydrate and metronidazole
KEGG drug D09742
Also called: Lampion (TN)

[Properties]
  Component: Lansoprazole, (Amoxicillin hydrate | Amoxicillin), Metronidazole

[Efficacy]
  Antibacterial

[Metabolism]
  Enzyme: CYP2C19, CYP3A4

[Class]
  Metabolizing enzyme substrate
  DG01639  CYP2C19 substrate
  DG01633  CYP3A/CYP3A4 substrate
  DG02913  CYP3A4 substrate

[Classification]
  Anatomical Therapeutic Chemical (ATC) classification > A ALIMENTARY TRACT AND METABOLISM > A02 DRUGS FOR ACID RELATED DISORDERS > A02B DRUGS FOR PEPTIC ULCER AND GASTRO-OESOPHAGEAL REFLUX DISEASE (GORD) > A02BD Combinations for eradication of Helicobacter pylori > A02BD03 Lansoprazole, amoxicillin and metronidazole
  Anatomical Therapeutic Chemical (ATC) classification > J ANTIINFECTIVES FOR SYSTEMIC USE > J01 ANTIBACTERIALS FOR SYSTEMIC USE > J01R COMBINATIONS OF ANTIBACTERIALS > J01RA Combinations of antibacterials > J01RA01 Penicillins, combinations with other antibacterials
  Drug groups > Metabolizing enzyme substrate > DG01639  CYP2C19 substrate
  Drug groups > Metabolizing enzyme substrate > DG01633  CYP3A/CYP3A4 substrate > DG02913  CYP3A4 substrate
  Antimicrobials > Antibacterials > Cell wall biosynthesis inhibitor, beta-lactam > Combination for eradication of H. pylori
  Drug metabolizing enzymes and transporters [br08309.html] > Drug metabolizing enzymes

[Comment]
  Lansoprazole is primarily metabolized by CYP2C19 and CYP3A4.
  ATC code: A02BD03 J01RA01

[Cross-references]
  PubChem: 124490482
